Organism: Homo sapiens

Regulation collected from pathway and interaction resources:
- ATM (Serine-protein kinase ATM) acts on [this gene product] [SPIKE; PMID 17525332]
- FOXP3 (Forkhead box protein P3) regulates transcription of [this gene product] [HTRIdb; PMID 20554955]
- RUNX2 (Runt-related transcription factor 2) induces transcription of [this gene product] [ExTRI, NTNU.Curated; PMID 18430783]
- Binding partners, no direction known: BEGAIN [HPRD, SPIKE; PMID 16189514]; ERG28 [HPRD, SPIKE; PMID 16169070]; MTUS2 [HPRD, SPIKE; PMID 16189514]; SETDB1 [HPRD, SPIKE; PMID 16169070]; TLE1 [HPRD, SPIKE; PMID 16169070]; UNC119 [HPRD, SPIKE; PMID 16169070]

Intercellular roles and location: intracellular

Target: ZFP64
Identifier: Q9NTW7
Protein name: Zinc finger protein 64